Pathway figure: Model summarizing control mechanisms that act on and are emitted from ALA biosynthesis
Paper: Evidence for a Contribution of ALA Synthesis to Plastid-To-Nucleus Signaling. Olaf Czarnecki, et al. Front Plant Sci. 2012;3:236. PMC3483025, F10

Caption: Model summarizing control mechanisms that act on and are emitted from ALA biosynthesis. The contribution to plastid-derived retrograde signaling is highlighted. ALA formation is posttranslationally controlled by several known feedback mechanisms of the Chl and Mg branch of the pathway (e.g., heme, Mg chelatase assembly, GUN4) also reflecting the impact of the gun2-gun5 mutations on ALA synthesis. Intermediates of the tetrapyrrole biosynthetic pathway (e.g., Mg Protoporphyrin IX) were discussed to be involved in signaling pathways and likely act via reactive oxygen species (ROS)-mediated changes in nuclear gene expression (NGE). Gabaculine (GAB) directly inhibits ALA formation resulting in changes of NGE at very early stages of chloroplast development. Norflurazon (NF) inhibits tetrapyrrole biosynthesis indirectly.
